UDP-GLUCOSE (cpd28293) in ModelSEED biochemistry

formula C15H22N2O17P2, charge -2, mass 566.0; SMILES O=c1ccn([C@@H]2O[C@H](COP(=O)([O-])OP(=O)([O-])OC3O[C@H](CO)[C@@H](O)[C@H](O)[C@H]3O)[C@@H](O)[C@H]2O)c(=O)[nH]1; InChIKey HSCJRCZFDFQWRP-RDKQLNKOSA-L

MetaCyc UDP-GLUCOSE

Formed in:
- UDP => UDP-GLUCOSE (rxn17379, EC 2.4.1.11, 2.4.1.12)
- UTP + H+ + Glucose-1-phosphate <=> PPi + UDP-GLUCOSE (rxn19777, EC 2.7.7.9)
- UDP + H+ + kaempferol 3-O-beta-D-glucosyl-(1->2)-glucoside => Kaempferol 3-O-glucoside + UDP-GLUCOSE (rxn24755, EC 2.4.1.239)
- UDP + Flavosativaside => H+ + Vitexin + UDP-GLUCOSE (rxn27442, EC 2.4.1.105)
Consumed in:
- Daphnetin + UDP-GLUCOSE => UDP + H+ + Daphnin (rxn17494, EC 2.4.1.104)
- Coniferol + UDP-GLUCOSE => UDP + H+ + Coniferin (rxn17497, EC 2.4.1.111)
- trans-2-Hydroxycinnamate + UDP-GLUCOSE => UDP + H+ + beta-D-Glucosyl-2-coumarate (rxn17499, EC 2.4.1.114)
- Anthocyanidins + UDP-GLUCOSE <=> UDP + H+ + ANTHOCYANIDIN-3-O-D-GLUCOSIDE (rxn17500, EC 2.4.1.115)
- Cyanidin-3-O-rutinosides + UDP-GLUCOSE => UDP + H+ + Cyanidin-rutinoside-glucosides (rxn17501, EC 2.4.1.116)
- DOLICHOLP + UDP-GLUCOSE <=> UDP + CPD-166 (rxn17502, EC 2.4.1.117)
- Indoleacetate + UDP-GLUCOSE <=> UDP + Indole-3-acetyl-beta-1-D-glucose (rxn17505, EC 2.4.1.121)
- 4-Coumarate + UDP-GLUCOSE => UDP + H+ + 4-O-beta-D-Glucosyl-4-hydroxycinnamate (rxn17508, EC 2.4.1.126)
- L-Menthol + UDP-GLUCOSE <=> UDP + H+ + (-)-Menthyl O-beta-D-glucoside (rxn17509, EC 2.4.1.127)
- 1,2-Diacyl-sn-glycerol + UDP-GLUCOSE <=> UDP + H+ + CPD-168 (rxn17534, EC 2.4.1.157)
- Pyridoxol + UDP-GLUCOSE <=> UDP + H+ + 5'-O-beta-D-Glucosylpyridoxine (rxn17536, EC 2.4.1.160)
- CH3-N(O)=N-CH2OH + UDP-GLUCOSE <=> UDP + H+ + Cycasin (rxn17539, EC 2.4.1.171)
- (S)-4-Hydroxymandelonitrile + UDP-GLUCOSE <=> UDP + H+ + Taxiphyllin (rxn17544, EC 2.4.1.178)
- Hydroxyanthraquinones + UDP-GLUCOSE <=> UDP + A-GLUCOSYLOXYANTHRAQUINONE (rxn17545, EC 2.4.1.181)
- FLAVANONES + UDP-GLUCOSE <=> UDP + FLAVANONE-7-O-GLUCOSIDES (rxn17547, EC 2.4.1.185)
- Undecaprenyl diphospho N-acetyl-glucosamine + UDP-GLUCOSE <=> UDP + H+ + beta-D-Glucosyl-1,4-N-acetyl-D-glucosaminyldiphosphoundecaprenol (rxn17548, EC 2.4.1.188)
- Nuatigenin + UDP-GLUCOSE <=> UDP + H+ + (20S,22S,25S)-22,25-Epoxyfurost-5-ene-3beta,26-diol 3-O-beta-D-glucoside (rxn17550, EC 2.4.1.192)
- Sarsasapogenin + UDP-GLUCOSE <=> UDP + H+ + (25S)-5beta-spirostan-3beta-ol 3-O-beta-D- glucoside (rxn17551, EC 2.4.1.193)
- 4-Hydroxybenzoate + UDP-GLUCOSE => UDP + H+ + 4-(beta-D-Glucosyloxy)benzoate (rxn17553, EC 2.4.1.194)
- Phenylthioacetohydroximate + UDP-GLUCOSE <=> UDP + Desulfoglucotropeolin (rxn17554, EC 2.4.1.195)
- 12-DIACYL-3-O-ALPHA-D-GLUCOPYRANOSYL- + UDP-GLUCOSE <=> UDP + H+ + 12-DIACYL-3-O-ALPHA-D-GLUCOPYRANOSYL1 (rxn17561, EC 2.4.1.208)
- cis-p-Coumarate + UDP-GLUCOSE => UDP + H+ + 4'-O-beta-D-Glucosyl-cis-p-coumarate (rxn17562, EC 2.4.1.209)
- H2O + Evodin + UDP-GLUCOSE => UDP + 2 H+ + Glucosyl-limonin (rxn17563, EC 2.4.1.210)
- Quinol + UDP-GLUCOSE => UDP + H+ + Ursin (rxn17567, EC 2.4.1.218)
- Vomilenine + UDP-GLUCOSE <=> UDP + H+ + Raucaffricine (rxn17568, EC 2.4.1.219)
- Indoxyl + UDP-GLUCOSE => UDP + H+ + Indican (rxn17569, EC 2.4.1.220)
- Flavonols + UDP-GLUCOSE <=> UDP + Flavonol-7-O-beta-D-glucosides (rxn17582, EC 2.4.1.237)
- Anthocyanins + UDP-GLUCOSE => UDP + Anthocyanin-3-O-beta-D-glucosides (rxn17583, EC 2.4.1.238)
- Flavonol-3-O-B-D-Glucosides + UDP-GLUCOSE <=> UDP + H+ + Flavonol-glucosyl-glucosides (rxn17584, EC 2.4.1.239)
- Flavonol-glucosyl-glucosides + UDP-GLUCOSE <=> UDP + H+ + Flavonol-glucosyl-glucosyl-glucosides (rxn17586, EC 2.4.1.240)
- DNA-Hydroxymethyl-cytosines + UDP-GLUCOSE <=> UDP + H+ + Alpha-Glycosylated-Hydroxymethyl-DNAs (rxn17590, EC 2.4.1.26)
- DNA-Hydroxymethyl-cytosines + UDP-GLUCOSE <=> UDP + H+ + Beta-Glycosylated-Hydroxymethylated-DNAs (rxn17591, EC 2.4.1.27)
- Glycosylated-Hydroxymethylcytosine-DNAs + UDP-GLUCOSE <=> UDP + Gluc-Glycosyl-Hydroxymethylcytosine-DNAs (rxn17592, EC 2.4.1.28)
- (Glycerophosphate)n + UDP-GLUCOSE <=> UDP + alpha-D-Glucosylpoly(glycerol phosphate) (rxn17604, EC 2.4.1.52)
- (Ribitol phosphate)n + UDP-GLUCOSE <=> UDP + H+ + beta-D-glucosylpoly (ribotol phosphate) (rxn17605, EC 2.4.1.53)
- Lipopolysaccharides + UDP-GLUCOSE <=> UDP + D-Glucosyllipopolysaccharide (rxn17609, EC 2.4.1.58)
- Lipopolysaccharides + UDP-GLUCOSE <=> UDP + Glucosyl-Lipopolysaccharides (rxn17612, EC 2.4.1.73)
- H+ + Polyprenyl phosphate + UDP-GLUCOSE <=> UDP + Polyprenylphosphate-glucose (rxn17614, EC 2.4.1.78)
- Glycoprotein D-mannose + UDP-GLUCOSE <=> H+ + UMP + Glycoprotein 6-(D-glucose-1-phospho)-D-mannose (rxn17721, EC 2.7.8.19)
- Alizarin + UDP-GLUCOSE => UDP + H+ + 1-Hydroxy-2-(beta-D-glucosyloxy)-9,10-anthraquinone (rxn19130, EC 2.4.1.103)
- 5 H+ + Aryl-Amines + UDP-GLUCOSE <=> UDP + N-D-Glucosylarylamine (rxn19195, EC 2.4.1.71)
- H+ + Ceramides + UDP-GLUCOSE <=> UDP + Glucosyl-Ceramides (rxn19284, EC 2.4.1.80)
- (E)-Cinnamate + UDP-GLUCOSE <=> UDP + trans-Cinnamoyl beta-D-glucoside (rxn19310, EC 2.4.1.177)
- N6-Alkylaminopurine + UDP-GLUCOSE <=> UDP + H+ + N6-Alkylaminopurine-glucoside (rxn19362, EC 2.4.1.118)
- Luteolin + UDP-GLUCOSE <=> UDP + Luteolin 7-O-glucoside (rxn19706, EC 2.4.1.81)
- Flavonols + UDP-GLUCOSE <=> UDP + Flavonol-3-O-B-D-Glucosides (rxn19708, EC 2.4.1.91)
- D-Galactose 1-phosphate + UDP-GLUCOSE <=> UDP-galactose + Glucose-1-phosphate (rxn19753, EC 2.7.7.12)
- Gallate + UDP-GLUCOSE <=> UDP + beta-Glucogallin (rxn19756, EC 2.4.1.136)
- Gibberellin + UDP-GLUCOSE <=> UDP + H+ + Gibberellin 2-O-beta-D-glucoside (rxn19773, EC 2.4.1.176)
- 13-beta-D-Glucosyloxydocosanoate + UDP-GLUCOSE <=> UDP + H+ + 13-Sophorosyloxydocosanoic acid (rxn19818, EC 2.4.1.158)
- GLYCOGENIN + UDP-GLUCOSE <=> UDP + H+ + GLUCOSYL-GLYCOGENIN (rxn19861, EC 2.4.1.186)
- 13-Hydroxydocosanoate + UDP-GLUCOSE <=> UDP + H+ + 13-beta-D-Glucosyloxydocosanoate (rxn19914, EC 2.4.1.158)
- Isoflavones + UDP-GLUCOSE <=> UDP + Isoflavone-7-O-B-D-glucosides (rxn19947, EC 2.4.1.170)
- Isovitexin + UDP-GLUCOSE <=> UDP + H+ + Isovitexin 2''-O-beta-D-glucoside (rxn19953, EC 2.4.1.106)
- Acetone cyanhydrin + UDP-GLUCOSE <=> UDP + H+ + Linamarin (rxn20039, EC 2.4.1.63)
- Niacin + UDP-GLUCOSE <=> UDP + N-Glucosylnicotinate (rxn20275, EC 2.4.1.196)
- Pelargonidin + UDP-GLUCOSE <=> UDP + H+ + Pelargonidin 3-glucoside (rxn20506, EC 2.4.1.115)
- Aryl-Alcohol + UDP-GLUCOSE <=> UDP + Aryl-beta-D-Glucosides (rxn20535, EC 2.4.1.35)
- PROCOLLAGEN-5-GALACTOSYLOXY-L-LYSINE + UDP-GLUCOSE <=> UDP + H+ + 1,2-D-Glucosyl-5-D-(galactosyloxy)-L-lysine-procollagen (rxn20610, EC 2.4.1.66)
- Zeaxanthin + UDP-GLUCOSE <=> UDP + H+ + zeaxanthin-beta-D-glucoside (rxn21024, EC 2.4.1.276)
- zeaxanthin-beta-D-glucoside + UDP-GLUCOSE <=> UDP + H+ + Zeaxanthin diglucoside (rxn21028, EC 2.4.1.276)
- 12-Hydroxyjasmonates + UDP-GLUCOSE <=> UDP + H+ + Tuberonic acid glucoside (rxn21045, EC 2.4.1.-)
- Quercetin + UDP-GLUCOSE => UDP + 2 H+ + Isotrifoliin (rxn21123)
- Quercetin + UDP-GLUCOSE <=> UDP + 2 H+ + quercetin 4'-O-glucoside (rxn21124)
- Phloretin + UDP-GLUCOSE => UDP + H+ + Phlorizin (rxn21848)
- PPi + UDP-GLUCOSE <=> UTP + H+ + Glucose-1-P (rxn21892)
- Indolebutyric acid + UDP-GLUCOSE <=> UDP + IBA-Glc (rxn22022, EC 2.4.1.-)
- SALC + UDP-GLUCOSE => UDP + H+ + 2-O-beta-glucopyranosylsalicylic acid (rxn22026, EC 2.4.1.-)
- SALC + UDP-GLUCOSE <=> UDP + 2-hydroxybenzoic acid glucose ester (rxn22028, EC 2.4.1.-)
- Benzoate + UDP-GLUCOSE <=> UDP + benzenecarboxylic acid beta-D-glucose ester (rxn22030, EC 2.4.1.-)
- Gentisate + UDP-GLUCOSE => UDP + H+ + 2,5-dihydroxybenzoate 5-O-beta-D-glucoside (rxn22062, EC 2.4.1.-)
- di-trans,poly-cis-Undecaprenyl phosphate + UDP-GLUCOSE <=> UMP + alpha-D-glucopyranosyl-diphosphoundecaprenol (rxn22138, EC 2.7.8.31)
- alpha-D-glucopyranosyl-diphosphoundecaprenol + UDP-GLUCOSE <=> UDP + H+ + D-Glc-beta-(1,4)-Glc-alpha-1-diphosphoundecaprenol (rxn22140, EC 2.4.1.-)
- GlcA-beta-(1,2)-D-Man-alpha-(1,3)-D-Glc-beta-(1,4)-Glc-alpha-1-diphosphoundecaprenol + UDP-GLUCOSE <=> UDP + H+ + Glc-alpha-(1,4)-GlcA-beta-(1,2)-D-Man-alpha-(1,3)-D-Glc-beta-(1,4)-Glc-alpha-1-diphosphoundecaprenol (rxn22154)
- Glc-alpha-(1,4)-GlcA-beta-(1,2)-D-Man-alpha-(1,3)-D-Glc-beta-(1,4)-Glc-alpha-1-diphosphoundecaprenol + UDP-GLUCOSE <=> UDP + H+ + Glc-beta-(1,6)-Glc-alpha-(1,4)-GlcA-beta-(1,2)-D-Man-alpha-(1,3)-D-Glc-beta-(1,4)-Glc-alpha-1-diphosphoundecaprenol (rxn22156)
- Anthranilate + UDP-GLUCOSE <=> UDP + 1-O-beta-D-Glucopyranosyl anthranilate (rxn22192, EC 2.4.1.-)
- 3-Phosphoglycerate + UDP-GLUCOSE <=> UDP + H+ + 2-O-(alpha-D-Glucopyranosyl)-3-phospho-D-glycerate (rxn22342, EC 2.4.1.-)
- Solasodine + UDP-GLUCOSE <=> UDP + H+ + beta-D-glucopyranoside, (3beta,22alpha,25R)-spirosol-5-en-3-yl (rxn22406, EC 2.4.1.173)
- Brassicasterol + UDP-GLUCOSE <=> UDP + H+ + 3-O-beta-D-brassicasterol-glucoside (rxn22408, EC 2.4.1.173)
- Stigmasterol + UDP-GLUCOSE <=> UDP + H+ + 3-O-beta-D-glucopyranosylstigmasterol (rxn22412, EC 2.4.1.173)
- Cholesterol + UDP-GLUCOSE <=> UDP + H+ + Cholesteryl-beta-D-glucoside (rxn22416, EC 2.4.1.173)
- Sitosterol + UDP-GLUCOSE <=> UDP + H+ + 3-O-beta-D-glucosyl-beta-sitosterol (rxn22420, EC 2.4.1.173)
- Zeaxanthin + 2 UDP-GLUCOSE <=> 2 UDP + 2 H+ + Zeaxanthin diglucoside (rxn22638, EC 2.4.1.276)
- Crocetin + 4 UDP-GLUCOSE <=> 4 UDP + 2 H+ + Crocin (rxn22722, EC 2.4.1.271)
- Tyrosol + UDP-GLUCOSE <=> UDP + H+ + Salidroside (rxn22830)
- 2-Naphthol + UDP-GLUCOSE => UDP + H+ + 2-naphthol glucoside (rxn23111, EC 2.4.1.35)
- 1-Naphthol + UDP-GLUCOSE => UDP + H+ + 1-naphthol glucoside (rxn23114, EC 2.4.1.35)
- Paromamine + UDP-GLUCOSE <=> UDP + H+ + 6-O-Glc-paromamine (rxn23433, EC 2.4.1.-)
- delphinidin 3-O-(6''-O-malonyl)-beta-glucoside + 2 UDP-GLUCOSE => 2 UDP + 2 H+ + Ternatin C5 (rxn23654, EC 2.4.1.249)
- Indolylmethylthiohydroximate + UDP-GLUCOSE <=> UDP + Indolylmethyl-desulfoglucosinolate (rxn23705, EC 2.4.1.195)
- 4-Methylthiobutylthiohydroximate + UDP-GLUCOSE => UDP + 3-Methylthiopropyl-desulfoglucosinolate (rxn23783, EC 2.4.1.195)
- Genistein + UDP-GLUCOSE <=> UDP + H+ + genistin (rxn23861, EC 2.4.1.170)
- Daidzein + UDP-GLUCOSE <=> UDP + Daidzin (rxn23863, EC 2.4.1.170)
- (-)-Medicarpin + UDP-GLUCOSE => UDP + H+ + (-)-Medicocarpin (rxn23895, EC 2.4.1.170)
- (-)-Maackiain + UDP-GLUCOSE => UDP + H+ + Trifolirhizin (rxn23928, EC 2.4.1.170)
- Biochanin A + UDP-GLUCOSE <=> UDP + Biochanin A-beta-D-glucoside (rxn23972, EC 2.4.1.170)
- Zeatin + UDP-GLUCOSE <=> UDP + H+ + trans-zeatin-7-N-glucoside (rxn23976, EC 2.4.1.-)
- Zeatin + UDP-GLUCOSE <=> UDP + H+ + trans-zeatin-9-N-glucoside (rxn23978, EC 2.4.1.-)
- Zeatin + UDP-GLUCOSE <=> UDP + H+ + O-beta-D-Glucosylzeatin (rxn23980, EC 2.4.1.203)
- Dihydrozeatin + UDP-GLUCOSE <=> UDP + H+ + dihydrozeatin-7-N-glucose (rxn23981, EC 2.4.1.-)
- Dihydrozeatin + UDP-GLUCOSE <=> UDP + H+ + dihydrozeatin-9-N-glucoside (rxn23983, EC 2.4.1.-)
- Dihydrozeatin + UDP-GLUCOSE <=> UDP + H+ + Dihydrozeatin-O-glucoside (rxn23985, EC 2.4.1.-)
- N6-Dimethylallyladenine + UDP-GLUCOSE <=> UDP + H+ + isopentenyladenine-7-N-glucoside (rxn23986, EC 2.4.1.-)
- N6-Dimethylallyladenine + UDP-GLUCOSE <=> UDP + H+ + isopentenyladenine-9-N-glucoside (rxn23988, EC 2.4.1.-)
- N-Benzyladenine + UDP-GLUCOSE <=> UDP + H+ + benzyladenine-7-N-glucoside (rxn23990, EC 2.4.1.-)
- N-Benzyladenine + UDP-GLUCOSE <=> UDP + H+ + benzyladenine-9-N-glucoside (rxn23992, EC 2.4.1.-)
- Kinetin + UDP-GLUCOSE <=> UDP + H+ + kinetin-7-N-glucoside (rxn23994, EC 2.4.1.-)
- Kinetin + UDP-GLUCOSE <=> UDP + H+ + kinetin-9-N-glucoside (rxn23996, EC 2.4.1.-)
- cis-Zeatin + UDP-GLUCOSE <=> UDP + H+ + cis-zeatin-7-N-glucoside (rxn23998, EC 2.4.1.-)
- cis-Zeatin + UDP-GLUCOSE <=> UDP + H+ + cis-zeatin-9-N-glucoside (rxn24000, EC 2.4.1.-)
- cis-Zeatin + UDP-GLUCOSE <=> UDP + H+ + cis-Zeatin-O-glucoside (rxn24002, EC 2.4.1.215)
- O-beta-D-Glucosylzeatin + UDP-GLUCOSE <=> UDP + H+ + trans-zeatin-O-glucoside-7-N-glucoside (rxn24003, EC 2.4.1.-)
- dihydrozeatin-9-N-glucoside + UDP-GLUCOSE <=> UDP + H+ + dihydrozeatin-9-N-glucoside-O-glucoside (rxn24005, EC 2.4.1.-)
- Formononetin + UDP-GLUCOSE <=> UDP + Ononin (rxn24007, EC 2.4.1.170)
- Apigenin + UDP-GLUCOSE => UDP + H+ + Cosmetin (rxn24033, EC 2.4.1.81)
- Naringenin + UDP-GLUCOSE => UDP + H+ + Prunin (rxn24069, EC 2.4.1.185)
- NADPH + H+ + UDP-GLUCOSE => H2O + NADP + UDP-L-rhamnose (rxn24102)
- ABEE + UDP-GLUCOSE <=> UDP + p-PAPA-Glc (rxn24130)
- DIBOA + UDP-GLUCOSE <=> UDP + H+ + (2R)-4-hydroxy-3-oxo-3,4-dihydro-2H-1,4-benzoxazin-2-yl beta-D-glucopyranoside (rxn24225, EC 2.4.1.202)
- DIMBOA + UDP-GLUCOSE <=> UDP + H+ + (2R)-4-hydroxy-7-methoxy-3-oxo-3,4-dihydro-2H-1,4-benzoxazin-2-yl beta-D-glucopyranoside (rxn24227, EC 2.4.1.202)
- Curcumin + UDP-GLUCOSE => UDP + H+ + Curcumin monoglucoside (rxn24230, EC 2.4.1.-)
- Curcumin monoglucoside + UDP-GLUCOSE => UDP + H+ + Curcumin diglucoside (rxn24231, EC 2.4.1.-)
- Curcumin monoglucoside + UDP-GLUCOSE <=> UDP + H+ + curcumin 4'-O-beta-D-gentiobioside (rxn24232, EC 2.4.1.-)
- Curcumin diglucoside + UDP-GLUCOSE <=> UDP + H+ + curcumin 4'-O-beta-D-gentiobiosyl 4''-O-beta-D-glucoside (rxn24234, EC 2.4.1.-)
- curcumin 4'-O-beta-D-gentiobioside + UDP-GLUCOSE => UDP + H+ + curcumin 4'-O-beta-D-gentiobiosyl 4''-O-beta-D-glucoside (rxn24236, EC 2.4.1.-)
- curcumin 4'-O-beta-D-gentiobiosyl 4''-O-beta-D-glucoside + UDP-GLUCOSE <=> UDP + H+ + curcumin 4',4''-O-beta-D-digentiobioside (rxn24238, EC 2.4.1.-)
- (S)-4-Hydroxymandelonitrile + UDP-GLUCOSE <=> UDP + H+ + Dhurrin (rxn24291, EC 2.4.1.85)
- GLUCOSYL-GLYCOGENIN + UDP-GLUCOSE <=> UDP + H+ + (1,4-alpha-D-glucosyl)n-glucosyl glucogenin (rxn24364, EC 2.4.1.186)
- Hesperetin + UDP-GLUCOSE => UDP + H+ + hesperitin-7-O-beta-D-glucoside (rxn24425, EC 2.4.1.185)
- Plant-Ceramides-I + UDP-GLUCOSE <=> UDP + H+ + Glucosyl-Ceramides (rxn24443, EC 2.4.1.80)
- Ephdine + UDP-GLUCOSE <=> UDP + Mirtillin (rxn24461, EC 2.4.1.115)
- Pelargonidin 3-glucoside + UDP-GLUCOSE => UDP + H+ + pelargonidin-3,5-diglucoside (rxn24466, EC 2.4.1.-)
- Pelargonidin 3-O-rutinoside + UDP-GLUCOSE => UDP + H+ + Pelargonidin 3-rutinoside-5-glucopyranoside (rxn24469, EC 2.4.1.116)
- IdB 1027 + UDP-GLUCOSE <=> UDP + H+ + cyanidin 5-O-beta-D-glucoside (rxn24556, EC 2.4.1.-)
- cyanidin 5-O-beta-D-glucoside + UDP-GLUCOSE => UDP + cyanidin-3,5-diglucoside (rxn24558, EC 2.4.1.-)
- Isoliquiritigenin + UDP-GLUCOSE => UDP + H+ + isoliquiritigenin 4'-glucoside (rxn24564, EC 2.4.1.-)
- Butein + UDP-GLUCOSE => UDP + H+ + butein 4'-glucoside (rxn24566, EC 2.4.1.-)
- Sulfuretin + UDP-GLUCOSE => UDP + H+ + sulfuretin 6-glucoside (rxn24568, EC 2.4.1.-)
- pelargonidin 3-O-beta-D-caffeoylglucoside + UDP-GLUCOSE => UDP + H+ + Bisdemalonylsalvianin (rxn24648, EC 2.4.1.-)
- (-)-ABA + UDP-GLUCOSE <=> UDP + Abscisic acid glucose ester (rxn24655, EC 2.4.1.263)
- Cyanidin 3-O-glucoside + UDP-GLUCOSE => UDP + H+ + cyanidin-3,5-diglucoside (rxn24660, EC 2.4.1.-)
- Cyanidin 3-O-glucoside + UDP-GLUCOSE <=> UDP + H+ + Cyanidin 3-O-sophoroside (rxn24664, EC 2.4.1.-)
- Pelargonidin 3-glucoside + UDP-GLUCOSE <=> UDP + H+ + Pelargonidin 3-O-sophoroside (rxn24665, EC 2.4.1.-)
- Mirtillin + UDP-GLUCOSE <=> UDP + H+ + Delphinidin 3-O-sophoroside (rxn24666, EC 2.4.1.-)
- cyanidin 3-(p-coumaroyl)-glucoside + UDP-GLUCOSE => UDP + Shisonin (rxn24687, EC 2.4.1.-)
- delphinidin 3-O-(6''-O-malonyl)-beta-glucoside + UDP-GLUCOSE => UDP + H+ + Delphinidin 3-O-(6''-O-malonyl)-beta-glucoside-3'-O-beta-glucoside (rxn24690)
- Delphinidin 3-O-(6''-O-malonyl)-beta-glucoside-3'-O-beta-glucoside + UDP-GLUCOSE => UDP + H+ + Ternatin C5 (rxn24692)
- Mirtillin + UDP-GLUCOSE => UDP + H+ + Delphin (rxn24707, EC 2.4.1.-)
- Delphin + UDP-GLUCOSE => UDP + H+ + Delphinidin 3,5,3'-triglucoside (rxn24708, EC 2.4.1.238)
- delphinidin 3-O-glucosyl-5-O-caffeoylglucoside + UDP-GLUCOSE => UDP + H+ + delphinidin 3-O-glucosyl-5-O-caffeoylglucoside-3'-O-glucoside (rxn24711, EC 2.4.1.-)
- Kaempferol + UDP-GLUCOSE <=> UDP + H+ + kaempferol 7-O-glucoside (rxn24727, EC 2.4.1.237)
- Quercetin + UDP-GLUCOSE => UDP + 2 H+ + Quercetin 7-O-glucoside (rxn24728, EC 2.4.1.237)
- glucosyl 3-quercetin + UDP-GLUCOSE <=> UDP + H+ + quercetin 3,5-O-diglucoside (rxn24729, EC 2.4.1.-)
- kaempferol-3-O-rhamnopyranoside + UDP-GLUCOSE <=> UDP + kaempferol 3-O-rhamnoside-7-O-glucoside (rxn24731, EC 2.4.1.-)
- quercetin 3-O-rhamnoside + UDP-GLUCOSE <=> UDP + Quercetin 3-O-rhamnoside 7-O-glucoside (rxn24734, EC 2.4.1.-)
- Kaempferol 3-O-glucoside + UDP-GLUCOSE <=> UDP + kaempferol 3,7-O-diglucoside (rxn24737, EC 2.4.1.-)
- glucosyl 3-quercetin + UDP-GLUCOSE <=> UDP + quercetin 3,7-O-diglucoside (rxn24739, EC 2.4.1.-)
- Isosalipurpol + UDP-GLUCOSE => UDP + H+ + Phlorizin chalcone (rxn24749, EC 2.4.1.-)
- kaempferol 3-O-beta-D-glucosyl-(1->2)-glucoside + UDP-GLUCOSE => UDP + H+ + kaempferol 3-O-beta-D-glucosyl-(1->2)-glucosyl-(1->2)-beta-D-glucoside (rxn24757, EC 2.4.1.240)
- 6-Hydroxyflavone + UDP-GLUCOSE => UDP + H+ + 6-O-beta-D-glucosyl-6-hydroxyflavone (rxn24847, EC 2.4.1.-)
- 7-Hydroxyflavone + UDP-GLUCOSE <=> UDP + 7-O-beta-D-glucosyl-7-hydroxyflavone (rxn24849, EC 2.4.1.-)
- Isosalipurpol + UDP-GLUCOSE => UDP + H+ + naringenin chalcone 4'-O-glucoside (rxn24932, EC 2.4.1.-)
- Eriodictyol chalcone + UDP-GLUCOSE => UDP + H+ + pentahydroxychalcone 4'-O-glucoside (rxn24936, EC 2.4.1.-)
- Crocetin + UDP-GLUCOSE <=> UDP + beta-D-Glucosyl crocetin (rxn24945, EC 2.4.1.271)
- beta-D-Glucosyl crocetin + UDP-GLUCOSE <=> UDP + H+ + beta-D-Gentiobiosyl crocetin (rxn24946, EC 2.4.1.-)
- beta-D-Glucosyl crocetin + UDP-GLUCOSE <=> UDP + Bis(beta-D-glucosyl) crocetin (rxn24948, EC 2.4.1.271)
- Bis(beta-D-glucosyl) crocetin + UDP-GLUCOSE <=> UDP + H+ + trans-Crocetin (beta-D-glucosyl) (beta-D-gentibiosyl) ester (rxn24949, EC 2.4.1.-)
- beta-D-Gentiobiosyl crocetin + UDP-GLUCOSE <=> UDP + trans-Crocetin (beta-D-glucosyl) (beta-D-gentibiosyl) ester (rxn24951, EC 2.4.1.271)
- trans-Crocetin (beta-D-glucosyl) (beta-D-gentibiosyl) ester + UDP-GLUCOSE <=> UDP + H+ + Crocin (rxn24952, EC 2.4.1.-)
- (3S)-3-Hydroxycyclocitral + UDP-GLUCOSE <=> UDP + H+ + Picrocrocin (rxn24954, EC 2.4.1.-)
- Betanidin + UDP-GLUCOSE => UDP + H+ + Betanin (rxn24956, EC 2.4.1.-)
- Betanidin + UDP-GLUCOSE => UDP + H+ + Gomphrenin-I (rxn24957, EC 2.4.1.-)
- Leucodopachrome + UDP-GLUCOSE => UDP + H+ + cyclo-Dopa 5-O-glucoside (rxn24958, EC 2.4.1.-)
- beta-D-Galactopyranoside, (3beta)-solanid-5-en-3-yl + UDP-GLUCOSE <=> UDP + H+ + beta-solanine (rxn25205)
- Solanidine + UDP-GLUCOSE <=> UDP + H+ + beta-D-Glucopyranoside, (3beta)-solanid-5-en-3-yl (rxn25208, EC 2.4.1.-)
- ginsenoside Rd + UDP-GLUCOSE <=> UDP + H+ + ginsenoside Rb1 (rxn25213, EC 2.4.1.-)
- Sinapyl alcohol + UDP-GLUCOSE => UDP + H+ + Syringin (rxn25285, EC 2.4.1.111)
- Oleanoic acid 3-O-glucuronide + UDP-GLUCOSE <=> UDP + oleanolate 3-beta-D-glucuronoside-28-glucoside (rxn25289, EC 2.4.1.-)
- oleanolate 3-beta-D-glucuronoside-(3,1)-galactoside + UDP-GLUCOSE <=> UDP + oleanolate 3-beta-D-glucuronoside-(3,1)-galactoside-28-glucoside (rxn25293, EC 2.4.1.-)
- oleanolate-3-beta-D-glucuronoside-(3,1)-galactoside-(4,1)-glucoside + UDP-GLUCOSE <=> UDP + oleanolate-3-beta-D-glucuronoside-(3,1)-galactoside-(4,1)-glucoside-28-glucoside (rxn25295, EC 2.4.1.-)
- oleanolate 3-beta-D-glucuronoside-(3,1)-galactoside-28-glucoside + UDP-GLUCOSE <=> UDP + H+ + oleanolate-3-beta-D-glucuronoside-(3,1)-galactoside-(4,1)-glucoside-28-glucoside (rxn25297, EC 2.4.1.-)
- oleanolate 3-beta-D-glucuronoside-(3,1)-galactoside + UDP-GLUCOSE <=> UDP + H+ + oleanolate-3-beta-D-glucuronoside-(3,1)-galactoside-(4,1)-glucoside (rxn25299, EC 2.4.1.-)
- Gypsogenin + UDP-GLUCOSE <=> UDP + gypsogenin-28-beta-D-glucoside (rxn25302, EC 2.4.1.-)
- gypsogenate + UDP-GLUCOSE <=> UDP + gypsogenate-28-beta-D-glucoside (rxn25304, EC 2.4.1.-)
- 16-alpha-hydroxygypsogenate + UDP-GLUCOSE <=> UDP + 16-alpha--hydroxygypsogenic acid-28-beta-D-glucoside (rxn25306, EC 2.4.1.-)
- 2-beta,3-beta-Dihydroxyolean-12-ene-23,28-dioic acid + UDP-GLUCOSE <=> UDP + Medicagenate-Monoglucosides (rxn25318, EC 2.4.1.-)
- (3-beta,4-alpha)-3,23-Dihydroxyolean-12-en-28-oic acid + UDP-GLUCOSE <=> UDP + Hederagenin-Monoglucosides (rxn25319, EC 2.4.1.-)
- Soyasapogenol B + UDP-GLUCOSE <=> UDP + Soyasapogenol-B-Monoglucosides (rxn25320, EC 2.4.1.-)
- Soyasapogenol E + UDP-GLUCOSE <=> UDP + Soyasapogenol-E-Monoglucosides (rxn25321, EC 2.4.1.-)
- Ferulaldehyde + UDP-GLUCOSE => UDP + H+ + coniferaldehyde glucoside (rxn25370, EC 2.4.1.-)
- validoxylamine A + UDP-GLUCOSE <=> UDP + Valimon (rxn25393)
- Trichloroethanol + UDP-GLUCOSE <=> UDP + H+ + trichloroethanol glucoside (rxn25399)
- Sinapaldehyde + UDP-GLUCOSE => UDP + H+ + sinapaldehyde glucoside (rxn25440, EC 2.4.1.-)
- 7-deoxyloganetate + UDP-GLUCOSE <=> UDP + H+ + 7-Deoxyloganate (rxn25524, EC 2.4.1.-)
- Afrormosin + UDP-GLUCOSE <=> UDP + afrormosin-7-O-glucoside (rxn25566, EC 2.4.1.-)
- Dihydroconiferyl alcohol + UDP-GLUCOSE => UDP + H+ + dihydroconiferyl alcohol glucoside (rxn25629, EC 2.4.1.-)
- NAD + UDP-GLUCOSE <=> NADH + H+ + UDP-3-ketoglucose (rxn25677)
- D-Glucose + UDP-GLUCOSE <=> UDP + H+ + TRHL (rxn25702)
- 2-Hydroxy-2-methylbutyronitriles + UDP-GLUCOSE <=> UDP + H+ + Lotaustralin (rxn25733, EC 2.4.1.63)
- Isovitexin + UDP-GLUCOSE => UDP + 2 H+ + Saponarin (rxn25782)
- 2-Hydroxylamino-4,6-dinitrotoluene + UDP-GLUCOSE => UDP + H+ + 2-HADNT O-glucoside (rxn25802)
- 2-Amino-4,6-dinitrotoluene + UDP-GLUCOSE => UDP + H+ + 2-ADNT glucoside (rxn25804)
- 4-Hydroxylamino-2,6-dinitrotoluene + UDP-GLUCOSE => UDP + H+ + 4-HADNT O-glucoside (rxn25807)
- 4-Hydroxylamino-2,6-dinitrotoluene + UDP-GLUCOSE => UDP + H+ + 4-HADNT C-glucoside (rxn25808)
- 4-Amino-2,6-dinitrotoluene + UDP-GLUCOSE => UDP + H+ + 4-ADNT glucoside (rxn25810)
- 2-Hydroxylamino-4,6-dinitrotoluene + UDP-GLUCOSE => UDP + H+ + 2-HADNT C-glucoside (rxn25812)
- Cerberigenin + UDP-GLUCOSE <=> UDP + H+ + 3-O-beta-D-glucoside digitoxigenin (rxn25860)
- digiproside + UDP-GLUCOSE <=> UDP + H+ + glucodigifucoside (rxn25863)
- heptosyl-heptosyl-kdo2-lipidA + UDP-GLUCOSE <=> UDP + H+ + glucosyl-(heptosyl)2-Kdo2-lipid A (rxn26102, EC 2.4.1.58)
- galactosyl-glucosyl-(heptosyl)3-Kdo2-lipid A-bisphosphate + UDP-GLUCOSE <=> UDP + H+ + galactosyl-(glucosyl)2-(heptosyl)3-Kdo2-lipid A-bisphosphate (rxn26113, EC 2.4.1.44)
- galactosyl-(glucosyl)2-(heptosyl)3-Kdo2-lipid A-bisphosphate + UDP-GLUCOSE <=> UDP + H+ + galactosyl-(glucosyl)3-(heptosyl)3-Kdo2-lipid A-bisphosphate (rxn26115, EC 2.4.1.58)
- kaempferol-3-O-glucopyranoside-7-O-rhamnopyranoside + UDP-GLUCOSE <=> UDP + H+ + kaempferol-3-O-[glucopyranosyl(1-6)glucopyranoside]-7-O-rhamnopyranoside (rxn26522)
- Kaempferol + UDP-GLUCOSE => UDP + H+ + Kaempferol 3-O-glucoside (rxn26524, EC 2.4.1.91)
- Quercetin + UDP-GLUCOSE <=> UDP + 2 H+ + glucosyl 3-quercetin (rxn26525, EC 2.4.1.91)
- IdB 1027 + UDP-GLUCOSE <=> UDP + Cyanidin 3-O-glucoside (rxn26529, EC 2.4.1.115)
- TETRA-H-BIOPTERIN + UDP-GLUCOSE <=> UDP + H+ + tetrahydrobiopterin-glucoside (rxn26752)
- 5-methylthiopentylhydroximate + UDP-GLUCOSE => UDP + 4-Methylthiobutyl-desulfoglucosinolate (rxn27046, EC 2.4.1.195)
- 6-methylthiohexylhydroximate + UDP-GLUCOSE => UDP + 5-methylthiopentyldesulfoglucosinolate (rxn27048, EC 2.4.1.195)
- 7-methylthioheptylhydroximate + UDP-GLUCOSE => UDP + 6-methylthiohexyldesulfoglucosinolate (rxn27050, EC 2.4.1.195)
- 8-methylthiooctylhydroximate + UDP-GLUCOSE => UDP + 7-methylthioheptyldesulfoglucosinolate (rxn27052, EC 2.4.1.195)
- 9-methylthiononylhydroximate + UDP-GLUCOSE => UDP + 8-methylthiooctyldesulfoglucosinolate (rxn27054, EC 2.4.1.195)
- Brassinolide + UDP-GLUCOSE <=> UDP + H+ + brassinolide-23-O-glucoside (rxn27090, EC 2.4.1.-)
- Castasterone + UDP-GLUCOSE <=> UDP + H+ + castasterone-23-O-glucoside (rxn27092, EC 2.4.1.-)
- Saligenin + UDP-GLUCOSE => UDP + H+ + Salicin (rxn27098, EC 2.4.1.172)
- Scopoletin + UDP-GLUCOSE => UDP + H+ + Scopolin (rxn27101, EC 2.4.1.128)
- Sinapate + UDP-GLUCOSE <=> UDP + 1-O-Sinapoyl-beta-D-glucose (rxn27204, EC 2.4.1.120)
- Sterols + UDP-GLUCOSE <=> UDP + H+ + O-Glucosylsterols (rxn27220, EC 2.4.1.173)
- beta-D-Fructose 6-phosphate + UDP-GLUCOSE <=> UDP + H+ + 6-Phosphosucrose (rxn27254, EC 2.4.1.14)
- UDP-GLUCOSE + beta-D-Fructose <=> UDP + H+ + Sucrose (rxn27256, EC 2.4.1.13)
- Teichoic-P-Gro + UDP-GLUCOSE <=> UDP + H+ + Teichoic-P-Gro-Glc (rxn27284, EC 2.4.1.52)
- alpha-D-Glucose 6-phosphate + UDP-GLUCOSE <=> UDP + H+ + Trehalose 6-phosphate (rxn27383, EC 2.4.1.15)
- UDP-GLUCOSE => H2O + UDP-4-oxo-6-deoxy-D-glucose (rxn27408, EC 4.2.1.76)
- UDP-GLUCOSE <=> UDP-galactose (rxn27412, EC 5.1.3.2)
- H2O + 2 NAD + UDP-GLUCOSE <=> 2 NADH + 3 H+ + UDPglucuronate (rxn27418, EC 1.1.1.22)
- Protein + UDP-GLUCOSE <=> UDP + CPD-8540 (rxn27511, EC 2.4.1.112)
- General-Protein-Substrates + UDP-GLUCOSE <=> UDP + CPD-8540 (rxn27512, EC 2.4.1.112)
- UDP-galactose + UDPglucuronate + GUANOSINE_DIPHOSPHATE_FUCOSE + UDP-GLUCOSE <=> colanic acid (rxn28712)
- UDP-GLUCOSE + 7,8-Dihydroxy-2H-1-benzopyran-2-one <=> UDP + H+ + 3-O-beta-D-glucosyl-daphnetin (rxn37729, EC 2.4.1.91)
- H2O + UDP-GLUCOSE => 2 H+ + Glucose-1-phosphate + UMP (rxn38997, EC 3.6.1.45)
- Salicylaldehyde + UDP-GLUCOSE => UDP + H+ + 2-formylphenyl beta-D-glucopyranoside (rxn43924)